One subsystem of iIS312_Trypomastigote, a genome-scale metabolic model of Trypanosoma cruzi Dm28c: 2 reactions and 1 gene.

1. Acetyl CoA synthetase, EC 6.2.1.1
   Acetate + ATP C10H12N5O13P3 + Coenzyme A => Acetyl-CoA + AMP + Diphosphate  (mitochondria)
   Genes: TCDM_08350
   Rhea 23179, 23178; KEGG R00235; MetaNetX MNXR95413

2. Acetate-CoA ligase (AMP-forming), EC 6.2.1.17
   ATP C10H12N5O13P3 + Coenzyme A + Propionate (n-C3:0) => AMP + Propanoyl-CoA + Diphosphate  (mitochondria)
   Genes: TCDM_08350
   MetaNetX MNXR95222

Subsystem: *Pyruvate metabolism